Reaction: PMF [side 1] + beta-cellobiose [side 1] = PMF [side 2] + beta-cellobiose [side 2]
Mass and charge balanced. Transport between compartments.

The same reaction in each source database:
- ModelSEED: H+ [outside] + beta-Cellobiose [outside] = H+ [inside] + beta-Cellobiose [inside]

Names: TRANS-RXNAVI-26524.ce.brachyexp.CELLOBIOSE_CELLOBIOSE

Source identifiers: ModelSEED rxn29549
MetaNetX MNXR178836
